MZT2A: pathway-derived functional interactions
Reactome functional interaction network. Organism: Homo sapiens.

- MZT2A is functionally linked, without direction, to [same complex, shared input] ACTR1A, AKAP9, ALMS1, CCP110, CDK1, CDK5RAP2, CEP131, CEP135, CEP152, CEP164, CEP192, CEP250, CEP290, CEP41, CEP43, CEP57, CEP63, CEP70, CEP72, CEP76, CEP78, CETN2, CKAP5, CLASP1, CNTRL, CPAP, CSNK1D, CSNK1E, DCTN1, DCTN2, DCTN3, DYNC1H1, DYNC1I2, DYNLL1, HAUS1, HAUS2, HAUS3, HAUS4, HAUS5, HAUS6, HAUS7, HAUS8, HSP90AA1, MAPRE1, NDE1, NEDD1, NEK2, NINL, NUMA1, ODF2, OFD1, PAFAH1B1, PCM1, PCNT, PLK1, PLK4, PPP2R1A, PRKACA, PRKAR2B, SDCCAG8, SFI1, SSNA1, TUBA1A, TUBA4A, TUBB, TUBB4A, TUBB4B, TUBG1, YWHAE, YWHAG.
- MZT2A is functionally linked, without direction, to [same complex] MZT1, MZT2B, NME7, TUBG2, TUBGCP2, TUBGCP3, TUBGCP4, TUBGCP5, TUBGCP6.